Reactions and enzymes of one metabolic pathway
1. menaquinone-9 + reduced acceptor = beta-dihydromenaquinone-9 + acceptor
   enzyme: menaquinone-9 beta-reductase (EC 1.3.99.38)
   note: Experiments using 14C labeled menaquinone and cell extracts of |FRAME: TAX-1771| suggested that |FRAME: CPD-9849| is formed from |FRAME: CPD-9720| in the presence of NADH or NADPH |CITS: [6035491]|.; natural substrates, generic
   ids: MetaCyc RXN-16868; BRENDA BR52005
2. menaquinol-9 + oxidized electron carrier = menaquinone-9 + reduced two electron carrier
   enzyme: no enzyme assigned
   note: natural substrates, generic
   ids: MetaCyc RXN-11158
Gene names in square brackets are Swiss-Prot proteins with that EC number.

Pathway: beta-dihydromenaquinone-9 biosynthesis (MetaCyc pathway; reactions matched in BKMS-react)